multiple organisms: enzymatic reactions outside pathways, EC 2.4 (part 2 of 2)

Source: MetaCyc

Reactions (part 2 of 2):
- UDP-α-D-glucose + a sterol => a sterol 3-β-D-glucoside + UDP + H+ (EC 2.4.1.173; STEROL-GLUCOSYLTRANSFERASE-RXN)
   enzyme: 3β-hydroxy sterol glucosyltransferase [Withania somnifera], encoded by SGTL1 (Q2I015)
   enzyme: 3β-hydroxy sterol glucosyltransferase [Arabidopsis thaliana], encoded by UGT80A2 (At3g07020); located in plasma membrane (sensu Viridiplantae)
- raffinose + D-galactosylononitol <=> stachyose + D-ononitol (EC 2.4.1.-; RXN-8282)
   enzyme: stachyose synthase [Vigna angularis], encoded by STS1 (Q9SBZ0)
- UDP-N-acetyl-α-D-glucosamine + a [protein]-L-serine => UDP + an N-acetyl-β-D-glucosaminyl-L-serine-[glycoprotein] + H+ (EC 2.4.1.255; RXN-11889)
   enzyme: UDP-N-acetylglucosamine:protein-L-serine β-N-acetylglucosaminyltransferase [Homo sapiens], encoded by OGT (O15294)
- a linear malto-oligosaccharide + phosphate => a linear malto-oligosaccharide + α-D-glucopyranose 1-phosphate (EC 2.4.1.1; RXN-12392)
   enzyme: linear malto-oligosaccharide phosphorylase [Arabidopsis thaliana], encoded by PHS1 (At3g29320); located in chloroplast
- GDP-α-D-mannose + Man9GlcNAc2-[protein]  (isomer 8A1,2,3,4B1,4) => a [protein]-L-asparagine-[(mannosyl)10(N-acetylglucosaminyl)2] (isomer 8A1,2,3,4B1,2,4) + GDP + H+ (EC 2.4.1.232; RXN-18915)
   enzyme: initiation-specific α-1,6-mannosyltransferase [Saccharomyces cerevisiae], encoded by OCH1 (YGL038C); cofactors: Mn2+; located in Golgi apparatus, endoplasmic reticulum membrane, endoplasmic reticulum, Golgi membrane, Golgi cis cisterna
- UDP-β-L-rhamnose + cyanidin-3-O-β-D-glucoside => cyanidin-3-O-rutinoside + UDP (EC 2.4.1.-; RXN-15355)
   enzyme: cyanidin 3-O-glucoside 6"-O-rhamnosyltransferase, gene not recorded (protein anthocyanidin 3-O- glucoside 6"-O-rhamnosyltransferase); activated by Mg2+, Mn2+, Co2+; inhibited by N-ethylmaleimide, p-chloromercuribenzoate
- sucrose + 6-kestotriose => 6,6-kestotetraose + D-glucopyranose (EC 2.4.1.10; RXN-9068)
   enzyme: levansucrase [Bacillus subtilis], encoded by sacB (BSU34450); located in extracellular space
- a long-linear α-D-glucan + phosphate => a long-linear α-D-glucan + α-D-glucopyranose 1-phosphate (EC 2.4.1.1; RXN-1826)
   enzyme: 1,4-a-D-glucan:phosphate a-D-glucosyltransferase, gene not recorded (protein starch phosphorylase)
- UDP-α-D-glucose + sitosterol => UDP + β-sitosterol 3-O-β-D-glucoside + H+ (EC 2.4.1.173; RXN-12128)
   enzyme: β-sitosterol glucosyltransferase [Withania somnifera], encoded by SGTL1 (Q2I015)
   enzyme: β-sitosterol glucosyltransferase [Arabidopsis thaliana], encoded by UGT80A2 (At3g07020); located in plasma membrane (sensu Viridiplantae)
- UDP-α-D-galactose + an H antigen => a B antigen + UDP + H+ (EC 2.4.1.37; 2.4.1.37-RXN)
   enzyme: H-antigen α-D-galactosaminyltransferase, gene not recorded (protein histo-blood group ABO system B transferase)
   enzyme: fucosylgalactoside 3-alpha-galactosyltransferase [Homo sapiens], encoded by ABO-B; located in Golgi membrane, Golgi apparatus, extracellular space
- UDP-α-D-glucuronate + scutellarein <=> UDP + scutellarin + H+ (EC 2.4.1.253; RXN-14058)
   enzyme: scutellarein 7-O-glucuronosyltransferase [Scutellaria baicalensis], encoded by UBGAT (B2BH32)
- a (1→4)-α-D-glucan => starch (EC 2.4.1.18; RXN-7710)
   enzyme: starch branching enzyme, gene not recorded (protein starch branching enzyme II); activated by phosphate
   enzyme: starch branching enzyme [Solanum tuberosum], encoded by SBEI (P30924); activated by phosphate
- UDP-α-D-glucuronate + a non-glucuronated glucosyluronate acceptor => a glucuronated glucosyluronate acceptor + UDP + H+ (EC 2.4.1.17; UDP-GLUCURONOSYLTRANSFERASE-RXN)
   enzyme: UDP-glucuronosyltransferase 2B7 [Homo sapiens], encoded by UGT2B7 (P16662); located in membrane
- maltohexaose + D-glucopyranose <=> maltopentaose + maltose (EC 2.4.1.25; RXN-14261)
   enzyme: amylomaltase [Escherichia coli], encoded by malQ (b3416); inhibited by D-glucopyranose; located in cytosol
- CMP-N-acetyl-β-neuraminate + a ganglioside GA2 => a ganglioside GM2 + CMP + H+ (EC 2.4.3.9; RXN-18292)
   enzyme: ganglioside GA2 α-2,3-sialyltransferase [Homo sapiens], encoded by ST3GAL5 (UNQ2510/PRO5998); located in plasma membrane (sensu Animalia), Golgi apparatus
- a [protein]-L-arginine + NAD+ => a protein-Nω-(ADP-D-ribosyl)-L-arginine + nicotinamide + H+ (EC 2.4.2.31; 2.4.2.31-RXN)
   enzyme: NAD+—protein-arginine ADP-ribosyltransferase [Vibrio cholerae], encoded by ctxB (VC_1456) + ctxA (VC_1457)
- UDP-α-D-glucose + brassicasterol => UDP + brassicasterol 3-O-β-D-glucoside + H+ (EC 2.4.1.173; RXN-12125)
   enzyme: brassicasterol glucosyltransferase [Arabidopsis thaliana], encoded by UGT80A2 (At3g07020); located in plasma membrane (sensu Viridiplantae)
   enzyme: brassicasterol glucosyltransferase [Withania somnifera], encoded by SGTL1 (Q2I015)
- 1-(β-D ribofuranosyl)nicotinamide + phosphate => nicotinamide + α-D-ribose-1-phosphate + H+ (EC 2.4.2.-; RXN0-7092)
   enzyme: nicotinamide riboside phosphorylase [Escherichia coli], encoded by xapA (b2407); located in cytosol
- sequoyitol + galactinol <=> D-galactosylononitol + myo-inositol (EC 2.4.1.-; RXN-8292)
   enzyme: sequoyitol galactinol:D-galactosylononitol galactosyltransferase [Pisum sativum], encoded by STS1 (Q93XK2)
- β-1,2-D-mannobiose + phosphate <=> D-mannopyranose + α-D-mannose 1-phosphate (EC 2.4.1.339; RXN-17501)
   enzyme: β-1,2-mannobiose phosphorylase [Thermoanaerobacter sp. X514], encoded by Teth514_1789
- sucrose + a (1→4)-α-D-glucan => D-fructofuranose + a (1→4)-α-D-glucan (EC 2.4.1.4; AMYLOSUCRASE-RXN)
   enzyme: amylosucrase [Methylotuvimicrobium alcaliphilum 20Z], encoded by ams (G4T024)
- a (1→4)-α-D-glucan + phosphate => a (1→4)-α-D-glucan + α-D-glucopyranose 1-phosphate (EC 2.4.1.1; RXN0-5184)
   enzyme: glycogen phosphorylase [Homo sapiens], encoded by PYGM (P11217), PYGL (P06737), PYGB (P11216)
   enzyme: α-glucan phosphorylase [Arabidopsis thaliana], encoded by PHS1 (At3g29320); located in chloroplast
   enzyme: glycogen phosphorylase [Arabidopsis thaliana], encoded by PHS2; located in cytosol
- CMP-N-acetyl-β-neuraminate + an N-acetyl-α-D-galactosalaminyl-[glycoprotein] => a sialyl-Tn antigen + CMP + H+ (EC 2.4.3.3; RXN-18288)
   enzyme: Tn antigen α-2,6-sialyltransferase [Homo sapiens], encoded by ST6GALNAC1 (UNQ543/PRO848); located in Golgi apparatus, Golgi membrane
- GDP-β-L-fucose + a type 3 histo-blood group antigen precursor disaccharide => an H type 3 histo-blood group antigen + GDP + H+ (EC 2.4.1.308; RXN-18237)
   enzyme: type 3 precursor disaccharide α-(1,2)-fucosyltransferase [Escherichia coli O127:B8], encoded by wbiQ (Q5J7C6); located in inner membrane (sensu Gram-negative Bacteria)
   enzyme: GDP-Fuc:β-D-Gal-1,3-α-D-GalNAc α-1,2-fucosyltransferase [Escherichia coli], encoded by wbnK (Q58YV9); cofactors: Mn2+
- CMP-N-acetyl-β-neuraminate + an N-acetyl-α-neuraminyl-(2→3)-β-D-galactosyl-R => an N-acetyl-α-neuraminyl-(2→8)-N-acetyl-α-neuraminyl-(2→3)-β-D-galactosyl-R + CMP + H+ (EC 2.4.3.8; 2.4.99.8-RXN)
   enzyme: N-acetyl-α-neuraminyl-(2→3)-β-D-galactosamidine α-2,8-sialyltransferase [Homo sapiens], encoded by ST8SIA1 (Q92185); located in membrane, Golgi apparatus
- UDP-α-D-galactose + N-acetyl-D-glucosamine => β-D-galactosyl-(1→4)-N-acetyl-D-glucosamine + UDP + H+ (EC 2.4.1.90; N-ACETYLLACTOSAMINE-SYNTHASE-RXN)
   enzyme: N-acetyllactosamine synthase [Homo sapiens], encoded by B4GALT3 (O60512), B4GALT2 (O60909); located in membrane, Golgi apparatus
- 2-O-(α-D-glucopyranosyl)glycerol + phosphate <=> α-D-glucopyranose 1-phosphate + glycerol (EC 2.4.1.359; RXN-19624)
   enzyme: glucosylglycerol phosphorylase (configuration-retaining) [Marinobacter adhaerens], encoded by gtfA (HP15_2853)
- UDP-α-D-galactose + an N-acetyl-α-D-galactosaminide => a type 3 histo-blood group antigen precursor disaccharide + UDP + H+ (EC 2.4.1.122; RXN-18266)
   enzyme: UDP-Gal:α-D-GalNAc-1,3-α-D-GalNAc-diphosphoundecaprenol β-1,3-galactosyltransferase [Escherichia coli], encoded by wbnJ (Q4KXC9); cofactors: Mn2+
- UDP-β-L-rhamnose + α-D-galacturonate-[rhamnogalacturonan I oligosaccharide] => UDP + α-L-rhamnose-[rhamnogalacturonan I oligosaccharide] (EC 2.4.1.351; RXN-18750)
   enzyme: rhamnogalacturonan I rhamnosyltransferase, gene not recorded
- UDP-α-D-glucose + (20S)-ginsenoside Rh2 => ginsenoside F2 + UDP + H+ (EC 2.4.1.363; RXN-19703)
   enzyme: (20S)-ginsenoside Rh2 20-O-glucosyltransferase [Panax ginseng], encoded by UGTPg101 (A0A0K0PVM5), UGT71A27 (A0A0A7HB61)
- UDP-α-D-glucose + an anthocyanidin-3-O-β-D-glucoside => UDP + an anthocyanidin 3-O-sophoroside + H+ (EC 2.4.1.297; RXN-13965)
   enzyme: anthocyanidin 3-O-glucoside 2''-O-glucosyltransferase [Ipomoea purpurea], encoded by 3GGT (Q53UH5)
- UDP-α-D-galactose + chenodeoxycholate => β-D-galactosyl-chenodeoxycholate + UDP (EC 2.4.1.M19; RXN-18316)
   enzyme: chenodeoxycholate β-D-galactosyltransferase [Homo sapiens], encoded by UGT8 (Q16880); located in endoplasmic reticulum membrane
- α-D-glucosyl-(1->3)-L-rhamnose + phosphate <=> L-rhamnopyranose + β-D-glucopyranose 1-phosphate (EC 2.4.1.282; RXN-13075)
   enzyme: 3-O-α-D-glucosyl-L-rhamnose phosphorylase [Clostridium phytofermentans], encoded by Cphy_1019; located in cytosol
- UDP-α-D-glucose + 4-hydroxybenzoate => 4-(β-D-glucosyloxy)benzoate + UDP + H+ (EC 2.4.1.194; 2.4.1.194-RXN)
   enzyme: 4-hydroxybenzoate glucosyltransferase [Nicotiana tabacum], encoded by TOGT1 (Q9AT54)
- queuosine at position 34 of a tRNAAsp + GDP-α-D-mannose => D-mannosyl-5'-O-β-queuosine at position 34 of a tRNAAsp + H+ + GDP (EC 2.4.1.110; 2.4.1.110-RXN)
   enzyme: tRNA-queuosine β-mannosyltransferase, gene not recorded; cofactors: Mg2+
- queuosine at position 34 of a tRNAAsp + ATP + L-glutamate => glutamyl-queuosine at position 34 of a tRNAAsp + AMP + diphosphate + 2 H+ (EC 2.4.1.M62; RXN0-5422)
   enzyme: glutamyl-Q tRNA(Asp) synthetase [Escherichia coli], encoded by gluQ (b0144); located in cytosol
- UDP-N-acetyl-α-D-glucosamine + a [protein]-L-threonine => UDP + an N-acetyl-β-D-glucosaminyl-L-threonine-[glycoprotein] + H+ (EC 2.4.1.255; RXN-11890)
   enzyme: UDP-N-acetylglucosamine:protein-L-threonine β-N-acetylglucosaminyltransferase [Homo sapiens], encoded by OGT (O15294)
- maltopentaose + phosphate => maltotetraose + α-D-glucopyranose 1-phosphate (EC 2.4.1.1; RXN-14284)
   enzyme: maltodextrin phosphorylase [Escherichia coli], encoded by malP (b3417); located in cytosol
- UDP-α-D-glucuronate + cyanidin-3-O-β-D-glucoside => cyanidin 3-O-β-(2-O-β-D-glucosyluronate)-β-D-glucoside + UDP + H+ (EC 2.4.1.254; RXN-11756)
   enzyme: cyanidin-3-O-glucoside 2-O-glucuronosyltransferase [Bellis perennis], encoded by UGAT (Q5NTH0)
- GDP-β-L-fucose + αNeuNAc-(2→3)-βGal-(1→4)-βGlcNAc-(1→3)-βGal-(1→4)-βGlcNAc-R => a VIM-2 epitope + H+ + GDP (EC 2.4.1.152; RXN-18260)
   enzyme: NeuNAca2→3Galβl→4GlcNAcβ1→3Galβl→4GlcNAc α-(1,3)-fucosyltransferase [Homo sapiens], encoded by FUT4 (P22083); located in membrane, Golgi apparatus
- UDP-α-D-glucose + di-trans,octa-cis-undecaprenyl phosphate => β-D-glucosyl-1-phosphoundecaprenol + UDP (EC 2.4.1.78; 2.4.1.78-RXN)
   enzyme: bactoprenyl glucosyl transferase [Escherichia coli], encoded by yfdH (b2351); located in inner membrane (sensu Gram-negative Bacteria)
- UDP-α-D-glucuronate + mycophenolate => mycophenolic acid O-acyl-glucuronide + UDP (EC 2.4.1.17; RXN-13607)
   enzyme: mycophenilate glucuronosyltransferase [Homo sapiens], encoded by UGT2B7 (P16662); located in membrane
- UDP-α-D-glucose + 6-hydroxyflavone => 6-O-β-D-glucosyl-6-hydroxyflavone + UDP + H+ (EC 2.4.1.-; RXN-8354)
   enzyme: 6-hydroxyflavone-glucosyltransferase, gene not recorded (protein UDP-glucose:flavonol-3-O-glycoside-7-O-glucosyltransferase)
   enzyme: enzyme [Arabidopsis thaliana], encoded by UGT73C6 (UGT73C6)
- UDP-α-D-glucose + a flavonol => UDP + a flavonol-3-O-β-D-glucoside + H+ (EC 2.4.1.91; FLAVONOL-3-O-GLUCOSYLTRANSFERASE-RXN)
   enzyme: flavonol 3-O-glucosyltransferase [Rosa hybrid cultivar], encoded by UF3GT2 (A8CDW8)
   enzyme: flavonol 3-O-glucosyltransferase [Citrus x paradisi], encoded by F3OGT (C5MR71)
   enzyme: flavonol 3-O-glucosyltransferase, gene not recorded; inhibited by UDP (allosteric)
   enzyme: flavonol 3-O-glucosyltransferase, gene not recorded
   enzyme: flavonol 3-O-glucosyltransferase [Arabidopsis thaliana], encoded by UGT73B2 (UGT73B2)
- UDP-N-acetyl-α-D-glucosamine + N-acetyl-D-glucosamine => poly-β-1,6-N-acetyl-D-glucosamine + UDP (EC 2.4.1.M63; RXN0-5413)
   enzyme: N-acetylglucosaminyltransferase [Escherichia coli], encoded by pgaD (b1021) + pgaC (b1022); activated by cyclic di-3',5'-guanylate (allosteric); located in inner membrane (sensu Gram-negative Bacteria)
- a purine ribonucleoside + phosphate <=> a purine base + α-D-ribose-1-phosphate (EC 2.4.2.1; PNP-RXN)
   enzyme: purine nucleoside phosphorylase [Plasmodium falciparum], encoded by PNP (Q8T9Z7)
   enzyme: purine-nucleoside:phosphate ribosyltransferase [Homo sapiens], encoded by PNP (P00491)
   enzyme: purine nucleoside phosphorylase [Escherichia coli], encoded by deoD (b4384); located in cytosol
- UDP-α-D-glucose + DIMBOA => DIMBOA-β-D-glucoside + UDP (EC 2.4.1.202; RXN-7022)
   enzyme: DIMBOA UDP-glucosyltransferase [Zea mays], encoded by Bx8 (Q8W2B7), Bx9 (B4G072)
- an α-limit dextrin <=> a α-limit dextrin with short branches (EC 2.4.1.25; RXN-9023)
   enzyme: 4-α-glucanotransferase [Saccharomyces cerevisiae], encoded by GDB1 (YPR184W)
   enzyme: 4-α-glucanotransferase [Homo sapiens], encoded by AGL (P35573)
- UDP-α-D-glucose + 4-(indol-3-yl)butanoate => 4-(indol-3-yl)butanoyl-β-D-glucose + UDP (EC 2.4.1.-; RXN-11655)
   enzyme: UDP-indole-3-butyric acid glucosyltransferase [Arabidopsis thaliana], encoded by UGT74E2 (At1g05680)
- UDP-α-D-glucose + stigmasterol => UDP + stigmasterol 3-O-β-D-glucoside + H+ (EC 2.4.1.173; RXN-12126)
   enzyme: stigmasterol glucosyltransferase [Withania somnifera], encoded by SGTL1 (Q2I015)
   enzyme: stigmasterol glucosyltransferase [Arabidopsis thaliana], encoded by UGT80A2 (At3g07020); located in plasma membrane (sensu Viridiplantae)
- a (1→2)-β-D-mannan oligosaccharide + phosphate <=> a (1→2)-β-D-mannan oligosaccharide + α-D-mannose 1-phosphate (EC 2.4.1.340; RXN-17502)
   enzyme: 1,2-β-oligomannan phosphorylase, gene not recorded
   enzyme: 1,2-β-oligomannan phosphorylase [Thermoanaerobacter sp. X514], encoded by Teth514_1788
   enzyme: 1,2-beta-oligomannan phosphorylase [Leishmania major strain Friedlin], encoded by MPT3
- UDP-α-D-galactose + an α-Gal-(1→2)-[α-(1→6)-oligomannan] => UDP + a β-Gal-(1→3)-α-Gal-(1→2)-[α-(1→6)-oligomannan] + H+ (EC 2.4.1.-; RXN-19357)
   enzyme: galactomannan β-1,3-galactosyltransferase [Schizosaccharomyces pombe], encoded by pvg3 (SPBC1921.06c)
- UDP-α-D-glucuronate + glucosyl-(heptosyl)3-Kdo2-lipid A-phosphate => glucosyl-(heptosyl)3-glucosyluronate-Kdo2-lipid A-phosphate + UDP + H+ (EC 2.4.1.17; RXN-14361)
   enzyme: UDP-glucuronate:LPS(HepIII) glycosyltransferase [Escherichia coli], encoded by waaH (b3615); located in cytosol, membrane
- ADP-L-glycero-β-D-manno-heptose + glucosyl-(heptosyl)2-Kdo2-lipid A-phosphate => glucosyl-(heptosyl)3-Kdo2-lipid A-phosphate + ADP + H+ (EC 2.4.99.25; RXN0-5122)
   enzyme: lipopolysaccharide core heptosyltransferase [Escherichia coli], encoded by waaQ (b3632); located in cytosol
- CMP-N-acetyl-β-neuraminate + a ganglioside GA1 => a ganglioside GM1a + CMP + H+ (EC 2.4.3.9; RXN-18290)
   enzyme: ganglioside GA1 α-2,3-sialyltransferase [Homo sapiens], encoded by ST3GAL5 (UNQ2510/PRO5998); located in plasma membrane (sensu Animalia), Golgi apparatus
- sucrose + a levan => a levan + D-glucopyranose (EC 2.4.1.10; LEVANSUCRASE-RXN)
   enzyme: levansucrase [Bacillus subtilis], encoded by sacB (BSU34450); located in extracellular space
